Metabolic pathway of NEP
Metabolic Stability and Metabolite Identification of N-Ethyl Pentedrone Using Rat, Mouse and Human Liver Microsomes. Alexandre Barcia Godoi, et al. Pharmaceutics. 2024 Feb;16(2). PMC10893277, F5

Metabolic pathway of NEP. (1) N-dealkylation, (2) beta-ketone reduction, (3) aromatic hydroxylation, (4) aliphatic hydroxylation, and (5) O-glucuronidation
